OptFlux repository model iRsp1095: Carotenoid biosynthesis
Organism: an organism that the file does not name
28 reactions.

1. farnesyl-diphosphate synthase
   Isopentenyldiphosphate + Dimethylallyldiphosphate → Diphosphate + Geranyldiphosphate  (cytosol)

2. farnesyl-diphosphate synthase
   Geranyldiphosphate + Isopentenyldiphosphate → Diphosphate + trans,trans-Farnesyldiphosphate  (cytosol)

3. farnesyl-diphosphate synthase
   H + trans,trans-Farnesyldiphosphate + Isopentenyldiphosphate → Diphosphate + Geranylgeranyldiphosphate  (cytosol)

4. phytoene synthase
   2 Geranylgeranyldiphosphate → Diphosphate + H + Prephytoenediphosphate  (cytosol)

5. phytoene synthase
   Prephytoenediphosphate → Diphosphate + Phytoene + H  (cytosol)

6. phytoene dehydrogenase
   Phytoene + NAD ⇌ Phytofluene + H + NADH  (cytosol)

7. phytoene dehydrogenase
   Phytofluene + NAD ⇌ zeta-Carotene + H + NADH  (cytosol)

8. phytoene dehydrogenase
   zeta-Carotene + NAD ⇌ Neurosporene + H + NADH  (cytosol)

9. phytoene dehydrogenase
   Neurosporene + NAD ⇌ H + NADH + Lycopene  (cytosol)

10. hydroxyneurosporene synthase
   H2O + Lycopene ⇌ Rhodopin  (cytosol)

11. methoxyneurosporene dehydrogenase (hydroxyneurosporene desaturase)
   Rhodopin + FAD ⇌ FADH2 + 3,4-Dehydrorhodopin  (cytosol)

12. hydroxyneurosporene-O-methyltransferase
   S-Adenosyl-L-methionine + 3,4-Dehydrorhodopin ⇌ S-Adenosyl-L-homocysteine + Anhydrorhodovibrin  (cytosol)

13. hydroxyneurosporene-O-methyltransferase
   S-Adenosyl-L-methionine + 3',4'-Dihydrorhodovibrin ⇌ S-Adenosyl-L-homocysteine + 3,4,3',4'-Tetrahydrospirilloxanthin  (cytosol)

14. hydroxyneurosporene-O-methyltransferase
   S-Adenosyl-L-methionine + Hydroxyspirilloxanthin ⇌ S-Adenosyl-L-homocysteine + Spirilloxanthin  (cytosol)

15. hydroxyneurosporene-O-methyltransferase
   S-Adenosyl-L-methionine + Demethylspheroidene ⇌ S-Adenosyl-L-homocysteine + Spheroidene  (cytosol)

16. hydroxyneurosporene-O-methyltransferase
   Hydroxyneurosporene + S-Adenosyl-L-methionine ⇌ S-Adenosyl-L-homocysteine + 3,4-Dihydrospheroidene  (cytosol)

17. hydroxyneurosporene-O-methyltransferase
   Rhodopin + S-Adenosyl-L-methionine ⇌ S-Adenosyl-L-homocysteine + 3,4-Dihydroanhydrorhodovibrin  (cytosol)

18. hydroxyneurosporene synthase
   H2O + 3,4-Dihydroanhydrorhodovibrin ⇌ 3',4'-Dihydrorhodovibrin  (cytosol)

19. hydroxyneurosporene synthase
   H2O + Spheroidene ⇌ Hydroxyspheroidene  (cytosol)

20. spheroidene monooxygenase
   4 H + 2 Reducedferredoxin + Hydroxyspheroidene + 2 Oxygen → Hydroxyspheroidenone + 3 H2O + 2 Oxidizedferredoxin  (cytosol)

21. spheroidene monooxygenase
   4 H + 2 Reducedferredoxin + 2 Oxygen + 2-Ketospirilloxanthin ⇌ 3 H2O + 2 Oxidizedferredoxin + 2,2'-Diketospirilloxanthin  (cytosol)

22. spheroidene monooxygenase
   4 H + 2 Reducedferredoxin + Spirilloxanthin + 2 Oxygen ⇌ 3 H2O + 2 Oxidizedferredoxin + 2-Ketospirilloxanthin  (cytosol)

23. hydroxyneurosporene synthase
   Spheroidenone + H2O ⇌ Hydroxyspheroidenone  (cytosol)

24. spheroidene monooxygenase
   4 H + 2 Reducedferredoxin + Spheroidene + 2 Oxygen → Spheroidenone + 3 H2O + 2 Oxidizedferredoxin  (cytosol)

25. hydroxyneurosporene synthase
   H2O + Anhydrorhodovibrin ⇌ Rhodovibrin  (cytosol)

26. methoxyneurosporene dehydrogenase (hydroxyneurosporene desaturase)
   FAD + Rhodovibrin ⇌ FADH2 + Hydroxyspirilloxanthin  (cytosol)

27. hydroxyneurosporene synthase
   Neurosporene + H2O ⇌ Hydroxyneurosporene  (cytosol)

28. methoxyneurosporene dehydrogenase (hydroxyneurosporene desaturase)
   FAD + Hydroxyneurosporene ⇌ FADH2 + Demethylspheroidene  (cytosol)